A mathematical model

Compartments: cell (size 0); external (size 0)

Species
- GLC: in cell; initial 1
- ATP: in cell; initial 1
- G6P: in cell; initial 1
- F6P: in cell; initial 1
- FDP: in cell; initial 1
- DHAP: in cell; initial 1
- GA3P: in cell; initial 1
- NADH: in cell; initial 1
- 13DPG: symbol _13DPG; in cell; initial 1
- 3PG: symbol _3PG; in cell; initial 1
- 2PG: symbol _2PG; in cell; initial 1
- PEP: in cell; initial 1
- PYR: in cell; initial 1
- COA: in cell; initial 1
- ACCOA: in cell; initial 1
- CO2: in cell; initial 1
- MAL: in cell; initial 1
- NADPH: in cell; initial 1
- OA: in cell; initial 1
- D6PGL: in cell; initial 1
- 6PGC: symbol _6PGC; in cell; initial 1
- RL5P: in cell; initial 1
- R5P: in cell; initial 1
- X5P: in cell; initial 1
- S7P: in cell; initial 1
- E4P: in cell; initial 1
- CIT: in cell; initial 1
- CAC: in cell; initial 1
- ICIT: in cell; initial 1
- AKG: in cell; initial 1
- SUCCOA: in cell; initial 1
- SUCC: in cell; initial 1
- FUM: in cell; initial 1
- FADH: in cell; initial 1
- Q: in cell; initial 1
- QH2: in cell; initial 1
- GLX: in cell; initial 1
- Hxt: in external; initial 1; fixed
- O2: in cell; initial 1
- NO3: in cell; initial 1
- NO2: in cell; initial 1
- AC: in cell; initial 1
- FOR: in cell; initial 1
- ACAL: in cell; initial 1
- ETH: in cell; initial 1
- ACTP: in cell; initial 1
- LAC: in cell; initial 1
- 2KD6PG: symbol _2KD6PG; in cell; initial 1
- GLCxt: in external; initial 1; fixed
- CO2xt: in external; initial 1; fixed
- O2xt: in external; initial 1; fixed
- NO3xt: in external; initial 1; fixed
- NO2xt: in external; initial 1; fixed
- ETHxt: in external; initial 1; fixed
- Acxt: in external; initial 1; fixed
- SUCCxt: in external; initial 1; fixed
- LACxt: in external; initial 1; fixed
- PYRxt: in external; initial 1; fixed
- FORxt: in external; initial 1; fixed
- BM: in cell; initial 1
- external_ATP: in external; initial 1; fixed

Reactions
1. glk: GLC + ATP => G6P
2. pgi: G6P <=> F6P
3. pfkA: F6P + ATP => FDP
4. pfkB: F6P + ATP => FDP
5. fbaA: FDP <=> DHAP + GA3P
6. fbaB: FDP <=> DHAP + GA3P
7. tpiA: DHAP <=> GA3P
8. gapA: GA3P <=> NADH + 13DPG
9. pgk: 13DPG <=> 3PG + ATP
10. gpmA: 3PG <=> 2PG
11. gpmB: 3PG <=> 2PG
12. eno: 2PG <=> PEP
13. pykF: PEP => PYR + ATP
14. pykA: PEP => PYR + ATP
15. aceEF: PYR + COA => ACCOA + CO2 + NADH
16. maeB: MAL => PYR + NADPH + CO2
17. maeA: MAL => PYR + NADH + CO2
18. pck: OA + ATP => PEP + CO2
19. fbp: FDP => F6P
20. glpX: FDP => F6P
21. pps: PYR + 2 ATP => PEP
22. zwf: G6P <=> D6PGL + NADPH
23. pgl: D6PGL => 6PGC
24. gnd: 6PGC => NADPH + CO2 + RL5P
25. rpiA: RL5P <=> R5P
26. rpiB: RL5P <=> R5P
27. rpe: RL5P <=> X5P
28. tktA: R5P + X5P <=> GA3P + S7P
29. tktB: R5P + X5P <=> GA3P + S7P
30. tktA_r2: X5P + E4P <=> F6P + GA3P
31. tktB_r2: X5P + E4P <=> F6P + GA3P
32. talA: GA3P + S7P <=> E4P + F6P
33. talB: GA3P + S7P <=> E4P + F6P
34. gltA: ACCOA + OA => COA + CIT
35. prpC: ACCOA + OA => COA + CIT
36. acnA: CIT <=> CAC
37. acnA_r2: CAC <=> ICIT
38. acnB: CIT <=> CAC
39. acnB_r2: CAC <=> ICIT
40. icd: ICIT <=> CO2 + NADPH + AKG
41. sucAB: AKG + COA => CO2 + NADH + SUCCOA
42. sucCD: SUCCOA <=> ATP + COA + SUCC
43. frdABCD: SUCC <=> FUM + FADH
44. sdhAB: SUCC <=> FUM + FADH
45. fumA: FUM <=> MAL
46. fumB: FUM <=> MAL
47. fumC: FUM <=> MAL
48. mdh: MAL <=> NADH + OA
49. mqo: MAL + Q => QH2 + OA
50. aceA: ICIT <=> GLX + SUCC
51. aceB: GLX + ACCOA => MAL + COA
52. ppc: PEP + CO2 => OA
53. pntAB: NADH + Hxt => NADPH
54. udhA: NADPH => NADH
55. atp: 4 Hxt => ATP
56. nuo: NADH + Q => QH2 + 4 Hxt
57. ndh: NADH + Q => QH2
58. cyoABCD: QH2 + 0.5 O2 => Q + 4 Hxt
59. cydAB: QH2 + 0.5 O2 => Q + 2 Hxt
60. narGHI: QH2 + NO3 => Q + NO2 + 2 Hxt
61. poxB: PYR + Q => AC + QH2 + CO2
62. sdhABCD: SUCC + Q <=> FUM + QH2
63. sdhABCD_r2: FADH + Q <=> QH2
64. pflB: PYR + COA <=> ACCOA + FOR
65. tdcE: PYR + COA <=> ACCOA + FOR
66. fdhF: FOR => CO2 + NADH
67. fdoGHI: FOR => CO2 + NADH
68. fdnGHI_r2: FOR => CO2 + NADH
69. adhE: ACCOA + NADH <=> ACAL + COA
70. mhpF: ACCOA + NADH <=> ACAL + COA
71. adhE_r2: ACAL + NADH <=> ETH
72. adhP: ACAL + NADH <=> ETH
73. adhC: ACAL + NADH <=> ETH
74. pta: ACCOA => ACTP + COA
75. ackA: ACTP <=> ATP + AC
76. ackB: ACTP <=> ATP + AC
77. tdcD: ACTP <=> ATP + AC
78. purT: ACTP <=> ATP + AC
79. acs: AC + 2 ATP + COA => ACCOA
80. dld: LAC => FADH + PYR
81. ldhA: LAC <=> PYR + NADH
82. edd: 6PGC => 2KD6PG
83. eda: 2KD6PG => GA3P + PYR
84. mgsA: DHAP => LAC
85. ptsGHI: GLCxt + PEP => G6P + PYR
86. co2: CO2 => CO2xt
87. o2: O2xt => O2
88. no3: NO3xt => NO3
89. no2: NO2 => NO2xt
90. eth: ETH <=> ETHxt
91. ac: AC <=> Acxt
92. succ: SUCC => SUCCxt
93. lac: LAC => LACxt
94. pyr: PYR => PYRxt
95. focA: FOR => FORxt
96. mglABC: GLCxt + Hxt => GLC
97. maint: ATP => external_ATP
98. biomass: 40.2 ATP + 15.7 NADPH + 0.33 G6P + 0.07 F6P + 0.96 R5P + 0.36 E4P + 0.12 GA3P + 0.86 3PG + 0.77 PEP + 2.94 PYR + 2.41 ACCOA + 1.65 OA + 1.28 AKG => BM + 3 NADH + 2.41 COA

This is Schuetz2007_ecoli_FBA (BioModels MODEL4665428627).

Publication: PMID 17625511

This is a stoichiometric map from the supplement of the publication:
Systematic evaluation of objective functions for predicting intracellular fluxes in Escherichia coli
Robert Schuetz, Lars Kuepfer and Uwe Sauer: Molecular Systems Biology 3 Article number: 119, 10 July 2007 doi:10.1038/msb4100162